Thermosensitive gluconokinase (idnK, b4268, UniProt P39208); also called Gluconate kinase 1

Organism: Escherichia coli K-12 MG1655
EC: 2.7.1.12
General function: Involved in shikimate kinase activity
Specific function: ATP + D-gluconate = ADP + 6-phospho-D- gluconate

Reactions:
Gluconic acid + Adenosine triphosphate => ADP + Hydrogen ion + gluconate 6-phosphate

Metabolites:
6-Phosphogluconic acid; Adenosine triphosphate; ADP; Gluconic acid; Hydrogen ion

Gene Ontology:
Function: adenyl nucleotide binding; adenyl ribonucleotide binding; ATP binding; binding; catalytic activity; kinase activity; nucleoside binding; purine nucleoside binding; shikimate kinase activity; transferase activity; transferase activity, transferring phosphorus-containing groups
Process: carbohydrate metabolic process; metabolic process; primary metabolic process

References:
PMID 9658018, PMID 9278503, PMID 7610040, PMID 16738553